Possible Homo sapiens genes, matched automatically to the figure's text: MTOR, EIF4E, RHEB, EIF4B, TSC2, GAB2, IRS1, RAC1, SYK, BCR, CD19, PTEN, CDC37, RBL2, BAD, SP2, RXRA, MDM2

Caption: KEGG pathway annotations of the PI3K-Akt pathway in non-small cell lung cancer. Red marked nodes are associated with miR-133b.
Paper: Downregulation Of microRNA-133b And Its Clinical Value In Non-Small Cell Lung Cancer. Guan-yu Chen, et al. Onco Targets Ther. 2019;12:9421-9434. PMC6844227, F14
Pathway figure: KEGG pathway annotations of the PI3K-Akt pathway in non-small cell lung cancer
